Organism: Burkholderia orbicola (strain AU 1054)

Sub-pathway: protoheme from protoporphyrin-IX
Step 1 of 1: Ferrochelatase, gene hemH (Bcen_0262), UniProt Q1BYX9, EC 4.98.1.1
  heme b + 2 H(+) = protoporphyrin IX + Fe(2+) [RHEA:22584]
  Location: Cytoplasm
  Evidence for the pathway: by sequence model

Pathway: protoheme biosynthesis (porphyrin-containing compound metabolism) in Burkholderia orbicola (strain AU 1054).
